Organism: Homo sapiens

Steps in order:

Step 1: trehalose + H2O → beta-D-glucose + alpha-D-glucose
H2O + trehalose → beta-D-glucose + alpha-D-glucose
Takes place in: cytosol
Catalysed by: Trehalase [plasma membrane] | trehalase precursor (EC 3.2.1.28)
Where:
  trehalose = alpha,alpha-trehalose
Next: step 3, step 2

Step 2: alpha-D-glucose ↔ beta-D-glucose
alpha-D-glucose → beta-D-glucose
Takes place in: cytosol
Catalysed by: aldose 1-epimerase (GALM) (EC 5.1.3.3)
References, PMID: 12753898
Next: step 3

Step 3: beta-D-glucose + ATP → beta-D-glucose 6-phosphate + ADP + H+
ATP + beta-D-glucose → ADP + H+ + beta-D-glucose 6-phosphate
Takes place in: cytosol
Catalysed by: HK IV (GCK) | hexokinase (HS15971-MONOMER) | Putative hexokinase HKDC1 (EC 2.7.1.2)

Genes (6): GALM, GCK, HKDC1, HS15971-MONOMER, TREH, trehalase precursor

Name of the pathway: trehalose degradation II (trehalase)
HumanCyc (Pathway Commons 12) PWY0-1182